2-(oxalylamino)benzoic acid
Homo sapiens, Comparative Toxicogenomics Database, MeSH C405943

2-(oxalylamino)benzoic acid results in decreased activity of protein:
- PTPN1, PTPN6, PTPRA, PTPRB, PTPRC, PTPRE (PMID 10744717)

2-(oxalylamino)benzoic acid analog results in decreased activity of protein:
- PTPN6, PTPRA, PTPRB, PTPRC, PTPRE, PTPRF (PMID 10744717)

Interactions in context:
- 2-(oxalylamino)benzoic acid analog binds to and results in decreased activity of PTPN1 protein (PMID 10744717)

Effects on cell and tissue processes:
- 2-(oxalylamino)benzoic acid analog inhibits the reaction [PTPN1 protein results in increased peptidyl-tyrosine dephosphorylation] (PMID 10744717)
